Pathway figure: Signaling pathway and cell survival
Paper: From Oncogenic Signaling Pathways to Single-Cell Sequencing of Immune Cells: Changing the Landscape of Cancer Immunotherapy. Afshin Derakhshani, et al. Molecules. 2021 Apr;26(8):2278. PMC8071039, F2
Possible Homo sapiens genes, matched automatically to the figure's text: BAD, BCL2, JAG2, IMPACT

Caption: Signaling pathway and cell survival. Escape from cell death is one of the mechanisms to bypass anticancer treatments. The key players in preventing apoptosis are known as survival proteins. The figure was produced using Servier Medical Art (http://smart.servier.com/) (assessed on 2 January 2020).
